TRA (T cell receptor alpha locus)
Signalling relations curated in SPIKE. Organism: Homo sapiens.

- Interacts with: TRBC1 (Y2H) [PMID 17145710]; HLA-B (IP) [PMID 16189514]; HLA-A (IP) [PMID 16189514]; CANX (IP) [PMID 16189514]; CD247 (IP) [PMID 16189514]; STAT5A [PMID 9880255]; TRAT1 (IP) [PMID 16189514]; HLA-DRB1 (IP) [PMID 16189514]